# Degradation of aromatic compounds (part 1 of 3)
KEGG reference pathway map01220
Class: Pathway map

Microorganisms are known to be capable of degrading diverse chemical substances including man-made chemicals in the environment that are mostly aromatic compounds. This diagram illustrates combination patterns of reaction modules for biodegradation of aromatic compounds, consisting of three main types of ring dihydroxylation modules, followed by meta- or ortho-cleavage modules, together with an optional preprocessing module for converting methyl group to carboxyl group on the aromatic ring.

Catechol meta-cleavage, catechol => acetyl-CoA / 4-methylcatechol => propanoyl-CoA (module M00569):
Step 1: Catechol => 2-Hydroxymuconate semialdehyde. Reaction R00816: Catechol + Oxygen <=> 2-Hydroxymuconate semialdehyde [EC 1.13.11.2]. Catalysed by catechol 2,3-dioxygenase (dmpB, xylE, K00446); catechol 2,3-dioxygenase (catE, K07104).
Step 2: 2-Hydroxymuconate semialdehyde => 2-Hydroxymuconate. Reaction R02762: 2-Hydroxymuconate semialdehyde + NAD+ + H2O <=> 2-Hydroxymuconate + NADH + H+ [EC 1.2.1.85]. Catalysed by aminomuconate-semialdehyde/2-hydroxymuconate-6-semialdehyde dehydrogenase (dmpC, xylG, K10217).
Step 3: Reaction R03966: 2-Hydroxymuconate <=> gamma-Oxalocrotonate [EC 5.3.2.6]. Catalysed by 4-oxalocrotonate tautomerase (praC, xylH, K01821).
Step 4: gamma-Oxalocrotonate => 2-Hydroxy-2,4-pentadienoate. Reaction R02602: gamma-Oxalocrotonate <=> 2-Hydroxy-2,4-pentadienoate + CO2 [EC 4.1.1.77]. Catalysed by 2-oxo-3-hexenedioate decarboxylase (dmpH, xylI, K01617).
* Alternative to steps 2-4: 2-Hydroxymuconate semialdehyde => 2-Hydroxy-2,4-pentadienoate. Reaction R02604: 2-Hydroxy-2,4-pentadienoate + Formate <=> 2-Hydroxymuconate semialdehyde + H2O [EC 3.7.1.9]. Catalysed by 2-hydroxymuconate-semialdehyde hydrolase (dmpD, xylF, K10216).
Step 5: 2-Hydroxy-2,4-pentadienoate => 4-Hydroxy-2-oxopentanoate. Reaction R02601: 2-Hydroxy-2,4-pentadienoate + H2O <=> 4-Hydroxy-2-oxopentanoate [EC 4.2.1.80]. Catalysed by 2-keto-4-pentenoate hydratase (mhpD, K02554); 2-oxopent-4-enoate/cis-2-oxohex-4-enoate hydratase (bphH, xylJ, K18364).
Step 6: 4-Hydroxy-2-oxopentanoate => Pyruvate + Acetaldehyde. Reaction R00750: Acetaldehyde + Pyruvate <=> 4-Hydroxy-2-oxopentanoate [EC 4.1.3.39]. Catalysed by 4-hydroxy 2-oxovalerate aldolase (mhpE, K01666); 4-hydroxy-2-oxovalerate/4-hydroxy-2-oxohexanoate aldolase (bphI, xylK, K18365).
Step 7: Acetaldehyde => Acetyl-CoA. Reaction R00228: Acetaldehyde + CoA + NAD+ <=> Acetyl-CoA + NADH + H+ [EC 1.2.1.10]. Catalysed by acetaldehyde dehydrogenase / alcohol dehydrogenase (adhE, K04072); acetaldehyde dehydrogenase (mhpF, K04073); acetaldehyde/propanal dehydrogenase (bphJ, xylQ, K18366).
Step 8: New starting compound: 4-Methylcatechol => 2-Hydroxy-5-methyl-cis,cis-muconic semialdehyde. Reaction R05295: 4-Methylcatechol + Oxygen <=> 2-Hydroxy-5-methyl-cis,cis-muconic semialdehyde [EC 1.13.11.2]. Catalysed by catechol 2,3-dioxygenase (dmpB, xylE, K00446); catechol 2,3-dioxygenase (catE, K07104).
Step 9: 2-Hydroxy-5-methyl-cis,cis-muconic semialdehyde => 2-Hydroxy-5-methyl-cis,cis-muconate. Reaction R05353: 2-Hydroxy-5-methyl-cis,cis-muconic semialdehyde + NAD+ + H2O <=> 2-Hydroxy-5-methyl-cis,cis-muconate + NADH + H+ [EC 1.2.1.85]. Catalysed by aminomuconate-semialdehyde/2-hydroxymuconate-6-semialdehyde dehydrogenase (dmpC, xylG, K10217).
Step 10: Reaction R05389: 2-Hydroxy-5-methyl-cis,cis-muconate <=> 2-Oxo-5-methyl-cis-muconate [EC 5.3.2.6]. Catalysed by 4-oxalocrotonate tautomerase (praC, xylH, K01821).
Step 11: 2-Oxo-5-methyl-cis-muconate => 2-Hydroxy-cis-hex-2,4-dienoate. Reaction R05374: 2-Oxo-5-methyl-cis-muconate <=> 2-Hydroxy-cis-hex-2,4-dienoate + CO2 [EC 4.1.1.77]. Catalysed by 2-oxo-3-hexenedioate decarboxylase (dmpH, xylI, K01617).
* Alternative to steps 9-11: 2-Hydroxy-5-methyl-cis,cis-muconic semialdehyde => 2-Hydroxy-cis-hex-2,4-dienoate. Reaction R05865: 2-Hydroxy-5-methyl-cis,cis-muconic semialdehyde + H2O <=> Formate + 2-Hydroxy-cis-hex-2,4-dienoate [EC 3.7.1.9]. Catalysed by 2-hydroxymuconate-semialdehyde hydrolase (dmpD, xylF, K10216).
Step 12: 2-Hydroxy-cis-hex-2,4-dienoate => 4-Hydroxy-2-oxohexanoic acid. Reaction R05864: 2-Hydroxy-cis-hex-2,4-dienoate + H2O <=> 4-Hydroxy-2-oxohexanoic acid [EC 4.2.1.132]. Catalysed by 2-oxopent-4-enoate/cis-2-oxohex-4-enoate hydratase (bphH, xylJ, K18364).
Step 13: 4-Hydroxy-2-oxohexanoic acid => Pyruvate + Propanal. Reaction R05298: Propanal + Pyruvate <=> 4-Hydroxy-2-oxohexanoic acid [EC 4.1.3.43]. Catalysed by 4-hydroxy-2-oxovalerate/4-hydroxy-2-oxohexanoate aldolase (bphI, xylK, K18365).
Step 14: Propanal => Propanoyl-CoA. Reaction R09097: Propanal + NAD+ + CoA <=> Propanoyl-CoA + NADH + H+ [EC 1.2.1.87]. Catalysed by acetaldehyde/propanal dehydrogenase (bphJ, xylQ, K18366).

Trans-cinnamate degradation, trans-cinnamate => acetyl-CoA (module M00545):
Step 1: trans-Cinnamate => cis-3-(3-Carboxyethenyl)-3,5-cyclohexadiene-1,2-diol. Reaction R06783: trans-Cinnamate + Oxygen + NADH + H+ <=> cis-3-(3-Carboxyethenyl)-3,5-cyclohexadiene-1,2-diol + NAD+ [EC 1.14.12.19]. Catalysed by 3-phenylpropionate/trans-cinnamate dioxygenase ferredoxin reductase component (hcaD, K00529); 3-phenylpropionate/trans-cinnamate dioxygenase subunit alpha (hcaE, hcaA1, K05708); 3-phenylpropionate/trans-cinnamate dioxygenase subunit beta (hcaF, hcaA2, K05709); 3-phenylpropionate/trans-cinnamate dioxygenase ferredoxin component (hcaC, K05710).
Step 2: cis-3-(3-Carboxyethenyl)-3,5-cyclohexadiene-1,2-diol => trans-2,3-Dihydroxycinnamate. Reaction R06785: cis-3-(3-Carboxyethenyl)-3,5-cyclohexadiene-1,2-diol + NAD+ <=> trans-2,3-Dihydroxycinnamate + NADH + H+ [EC 1.3.1.87]. Catalysed by 2,3-dihydroxy-2,3-dihydrophenylpropionate dehydrogenase (hcaB, K05711).
Step 3: From the substrate of step 1: Reaction R06781: trans-Cinnamate <=> trans-3-Hydroxycinnamate.
Step 4: trans-3-Hydroxycinnamate => trans-2,3-Dihydroxycinnamate. Reaction R06787: trans-3-Hydroxycinnamate + Oxygen + NADH + H+ <=> trans-2,3-Dihydroxycinnamate + H2O + NAD+ [EC 1.14.13.127]. Catalysed by 3-(3-hydroxy-phenyl)propionate hydroxylase (mhpA, K05712).
Step 5: trans-2,3-Dihydroxycinnamate => 2-Hydroxy-6-ketononatrienedioate. Reaction R06788: trans-2,3-Dihydroxycinnamate + Oxygen <=> 2-Hydroxy-6-ketononatrienedioate [EC 1.13.11.16]. Catalysed by 2,3-dihydroxyphenylpropionate 1,2-dioxygenase (mhpB, K05713).
Step 6: 2-Hydroxy-6-ketononatrienedioate => 2-Hydroxy-2,4-pentadienoate. Reaction R06789: 2-Hydroxy-6-ketononatrienedioate + H2O <=> 2-Hydroxy-2,4-pentadienoate + Fumarate [EC 3.7.1.14]. Catalysed by 2-hydroxy-6-oxonona-2,4-dienedioate hydrolase (mhpC, K05714).
Step 7: 2-Hydroxy-2,4-pentadienoate => 4-Hydroxy-2-oxopentanoate. Reaction R02601 (mhpD, bphH), as in step 5 of module M00569.
Step 8: 4-Hydroxy-2-oxopentanoate => Acetaldehyde. Reaction R00750 (mhpE, bphI), as in step 6 of module M00569.
Step 9: Acetaldehyde => Acetyl-CoA. Reaction R00228 (adhE, mhpF, bphJ), as in step 7 of module M00569.

Xylene degradation, xylene => methylbenzoate (module M00537):
Step 1: p-Xylene => 4-Methylbenzyl alcohol. Reaction R05288: p-Xylene + Oxygen + 2 Reduced ferredoxin + 2 H+ <=> 4-Methylbenzyl alcohol + 2 Oxidized ferredoxin + H2O [EC 1.14.15.26]. Catalysed by toluene methyl-monooxygenase (xylM, K15757); toluene methyl-monooxygenase electron transfer component (xylA, K15758).
Step 2: 4-Methylbenzyl alcohol => p-Tolualdehyde. Reaction R05282: 4-Methylbenzyl alcohol + NAD+ <=> p-Tolualdehyde + NADH + H+ [EC 1.1.1.90]. Catalysed by aryl-alcohol dehydrogenase (K00055).
Step 3: p-Tolualdehyde => Toluate. Reaction R05289: p-Tolualdehyde + NADP+ + H2O <=> Toluate + NADPH + H+ [EC 1.2.1.28, 1.2.1.7]. Catalysed by benzaldehyde dehydrogenase (NAD) (xylC, K00141).
Step 4: New starting compound: o-Xylene => 2-Methylbenzyl alcohol. Reaction R05442: o-Xylene + Oxygen + 2 Reduced ferredoxin + 2 H+ <=> 2-Methylbenzyl alcohol + 2 Oxidized ferredoxin + H2O [EC 1.14.15.26]. Catalysed by toluene methyl-monooxygenase (xylM, K15757); toluene methyl-monooxygenase electron transfer component (xylA, K15758).
Step 5: 2-Methylbenzyl alcohol => 2-Methylbenzaldehyde. Reaction R05348: 2-Methylbenzyl alcohol + NAD+ <=> 2-Methylbenzaldehyde + NADH + H+ [EC 1.1.1.90]. Catalysed by aryl-alcohol dehydrogenase (K00055).
Step 6: 2-Methylbenzaldehyde => o-Toluate. Reaction R05663: 2-Methylbenzaldehyde + NADP+ + H2O <=> o-Toluate + NADPH + H+ [EC 1.2.1.28, 1.2.1.7]. Catalysed by benzaldehyde dehydrogenase (NAD) (xylC, K00141).
Step 7: New starting compound: m-Xylene => 3-Methylbenzyl alcohol. Reaction R05443: m-Xylene + Oxygen + 2 Reduced ferredoxin + 2 H+ <=> 3-Methylbenzyl alcohol + 2 Oxidized ferredoxin + H2O [EC 1.14.15.26]. Catalysed by toluene methyl-monooxygenase (xylM, K15757); toluene methyl-monooxygenase electron transfer component (xylA, K15758).
Step 8: 3-Methylbenzyl alcohol => 3-Methylbenzaldehyde. Reaction R05347: 3-Methylbenzyl alcohol + NAD+ <=> 3-Methylbenzaldehyde + NADH + H+ [EC 1.1.1.90]. Catalysed by aryl-alcohol dehydrogenase (K00055).
Step 9: 3-Methylbenzaldehyde => m-Methylbenzoate. Reaction R05664: 3-Methylbenzaldehyde + NADP+ + H2O <=> m-Methylbenzoate + NADPH + H+ [EC 1.2.1.28, 1.2.1.7]. Catalysed by benzaldehyde dehydrogenase (NAD) (xylC, K00141).

Biphenyl degradation, biphenyl => 2-oxopent-4-enoate + benzoate (module M00543):
Step 1: Biphenyl => cis-2,3-Dihydro-2,3-dihydroxybiphenyl. Reaction R05263: Biphenyl + Oxygen + NADH + H+ <=> cis-2,3-Dihydro-2,3-dihydroxybiphenyl + NAD+ [EC 1.14.12.18]. Catalysed by biphenyl 2,3-dioxygenase subunit alpha (bphAa, bphA1, K08689); biphenyl 2,3-dioxygenase subunit beta (bphAb, bphA2, K15750); biphenyl 2,3-dioxygenase ferredoxin component (bphAc, bphA3, K18087); biphenyl 2,3-dioxygenase ferredoxin reductase component (bphAd, bphA4, K18088). Alternatively: Reaction R05264: Biphenyl + Oxygen + NADPH + H+ <=> cis-2,3-Dihydro-2,3-dihydroxybiphenyl + NADP+ [EC 1.14.12.18]. Catalysed by biphenyl 2,3-dioxygenase subunit alpha (bphAa, bphA1, K08689); biphenyl 2,3-dioxygenase subunit beta (bphAb, bphA2, K15750); biphenyl 2,3-dioxygenase ferredoxin component (bphAc, bphA3, K18087); biphenyl 2,3-dioxygenase ferredoxin reductase component (bphAd, bphA4, K18088).
Step 2: cis-2,3-Dihydro-2,3-dihydroxybiphenyl => Biphenyl-2,3-diol. Reaction R05239: cis-2,3-Dihydro-2,3-dihydroxybiphenyl + NAD+ <=> Biphenyl-2,3-diol + NADH + H+ [EC 1.3.1.56]. Catalysed by cis-2,3-dihydrobiphenyl-2,3-diol dehydrogenase (bphB, K08690).
Step 3: Biphenyl-2,3-diol => 2-Hydroxy-6-oxo-6-phenylhexa-2,4-dienoate. Reaction R03462: Biphenyl-2,3-diol + Oxygen <=> 2-Hydroxy-6-oxo-6-phenylhexa-2,4-dienoate [EC 1.13.11.39]. Catalysed by biphenyl-2,3-diol 1,2-dioxygenase (bphC, K00462).
Step 4: 2-Hydroxy-6-oxo-6-phenylhexa-2,4-dienoate => 2-Hydroxy-2,4-pentadienoate + Benzoate. Reaction R02606: 2-Hydroxy-6-oxo-6-phenylhexa-2,4-dienoate + H2O <=> Benzoate + 2-Hydroxy-2,4-pentadienoate [EC 3.7.1.8]. Catalysed by 2,6-dioxo-6-phenylhexa-3-enoate hydrolase (bphD, K10222).
Step 5: New starting compound: 4-Chlorobiphenyl => cis-2,3-Dihydro-2,3-dihydroxy-4'-chlorobiphenyl. Reaction R05261: 4-Chlorobiphenyl + Oxygen + NADH + H+ <=> cis-2,3-Dihydro-2,3-dihydroxy-4'-chlorobiphenyl + NAD+ [EC 1.14.12.18]. Catalysed by biphenyl 2,3-dioxygenase subunit alpha (bphAa, bphA1, K08689); biphenyl 2,3-dioxygenase subunit beta (bphAb, bphA2, K15750); biphenyl 2,3-dioxygenase ferredoxin component (bphAc, bphA3, K18087); biphenyl 2,3-dioxygenase ferredoxin reductase component (bphAd, bphA4, K18088). Alternatively: Reaction R05262: 4-Chlorobiphenyl + Oxygen + NADPH + H+ <=> cis-2,3-Dihydro-2,3-dihydroxy-4'-chlorobiphenyl + NADP+ [EC 1.14.12.18]. Catalysed by biphenyl 2,3-dioxygenase subunit alpha (bphAa, bphA1, K08689); biphenyl 2,3-dioxygenase subunit beta (bphAb, bphA2, K15750); biphenyl 2,3-dioxygenase ferredoxin component (bphAc, bphA3, K18087); biphenyl 2,3-dioxygenase ferredoxin reductase component (bphAd, bphA4, K18088).
Step 6: cis-2,3-Dihydro-2,3-dihydroxy-4'-chlorobiphenyl => 2,3-Dihydroxy-4'-chlorobiphenyl. Reaction R05241: cis-2,3-Dihydro-2,3-dihydroxy-4'-chlorobiphenyl + NAD+ <=> 2,3-Dihydroxy-4'-chlorobiphenyl + NADH + H+ [EC 1.3.1.56]. Catalysed by cis-2,3-dihydrobiphenyl-2,3-diol dehydrogenase (bphB, K08690).
Step 7: 2,3-Dihydroxy-4'-chlorobiphenyl => 2-Hydroxy-6-oxo-6-(4'-chlorophenyl)-hexa-2,4-dienoate. Reaction R05245: 2,3-Dihydroxy-4'-chlorobiphenyl + Oxygen <=> 2-Hydroxy-6-oxo-6-(4'-chlorophenyl)-hexa-2,4-dienoate [EC 1.13.11.39]. Catalysed by biphenyl-2,3-diol 1,2-dioxygenase (bphC, K00462).
Step 8: 2-Hydroxy-6-oxo-6-(4'-chlorophenyl)-hexa-2,4-dienoate => 2-Hydroxy-2,4-pentadienoate + 4-Chlorobenzoate. Reaction R05359: 2-Hydroxy-6-oxo-6-(4'-chlorophenyl)-hexa-2,4-dienoate + H2O <=> 4-Chlorobenzoate + 2-Hydroxy-2,4-pentadienoate [EC 3.7.1.8]. Catalysed by 2,6-dioxo-6-phenylhexa-3-enoate hydrolase (bphD, K10222).

Benzoate degradation, benzoate => catechol / methylbenzoate => methylcatechol (module M00551):
Step 1: Benzoate => (1R,6S)-1,6-Dihydroxycyclohexa-2,4-diene-1-carboxylate. Reaction R05621: Benzoate + NADH + H+ + Oxygen <=> (1R,6S)-1,6-Dihydroxycyclohexa-2,4-diene-1-carboxylate + NAD+ [EC 1.14.12.10]. Catalysed by benzoate/toluate 1,2-dioxygenase subunit alpha (benA-xylX, K05549); benzoate/toluate 1,2-dioxygenase subunit beta (benB-xylY, K05550); benzoate/toluate 1,2-dioxygenase reductase component (benC-xylZ, K05784).
Step 2: (1R,6S)-1,6-Dihydroxycyclohexa-2,4-diene-1-carboxylate => Catechol. Reaction R00813: (1R,6S)-1,6-Dihydroxycyclohexa-2,4-diene-1-carboxylate + NAD+ <=> Catechol + NADH + CO2 + H+ [EC 1.3.1.25]. Catalysed by dihydroxycyclohexadiene carboxylate dehydrogenase (benD-xylL, K05783).
Step 3: New starting compound: Toluate => cis-1,2-Dihydroxy-4-methylcyclohexa-3,5-diene-1-carboxylate. Reaction R05290: Toluate + Oxygen + NADH + H+ <=> cis-1,2-Dihydroxy-4-methylcyclohexa-3,5-diene-1-carboxylate + NAD+ [EC 1.14.12.-]. Catalysed by benzoate/toluate 1,2-dioxygenase subunit alpha (benA-xylX, K05549); benzoate/toluate 1,2-dioxygenase subunit beta (benB-xylY, K05550); benzoate/toluate 1,2-dioxygenase reductase component (benC-xylZ, K05784).
Step 4: cis-1,2-Dihydroxy-4-methylcyclohexa-3,5-diene-1-carboxylate => 4-Methylcatechol. Reaction R05292: cis-1,2-Dihydroxy-4-methylcyclohexa-3,5-diene-1-carboxylate + NAD+ <=> 4-Methylcatechol + CO2 + NADH + H+ [EC 1.3.1.67]. Catalysed by dihydroxycyclohexadiene carboxylate dehydrogenase (benD-xylL, K05783).
Step 5: New starting compound: o-Toluate => 1,2-Dihydroxy-6-methylcyclohexa-3,5-dienecarboxylate. Reaction R05428: o-Toluate + Oxygen + NADH + H+ <=> 1,2-Dihydroxy-6-methylcyclohexa-3,5-dienecarboxylate + NAD+ [EC 1.14.12.-]. Catalysed by benzoate/toluate 1,2-dioxygenase subunit alpha (benA-xylX, K05549); benzoate/toluate 1,2-dioxygenase subunit beta (benB-xylY, K05550); benzoate/toluate 1,2-dioxygenase reductase component (benC-xylZ, K05784).
Step 6: 1,2-Dihydroxy-6-methylcyclohexa-3,5-dienecarboxylate => 2,3-Dihydroxytoluene. Reaction R05314: 1,2-Dihydroxy-6-methylcyclohexa-3,5-dienecarboxylate + NAD+ <=> 2,3-Dihydroxytoluene + NADH + CO2 + H+ [EC 1.3.1.68]. Catalysed by dihydroxycyclohexadiene carboxylate dehydrogenase (benD-xylL, K05783).
Step 7: New starting compound: m-Methylbenzoate => 1,6-Dihydroxy-5-methylcyclohexa-2,4-dienecarboxylate. Reaction R05665: m-Methylbenzoate + NADH + Oxygen + H+ <=> 1,6-Dihydroxy-5-methylcyclohexa-2,4-dienecarboxylate + NAD+ [EC 1.14.12.-]. Catalysed by benzoate/toluate 1,2-dioxygenase subunit alpha (benA-xylX, K05549); benzoate/toluate 1,2-dioxygenase subunit beta (benB-xylY, K05550); benzoate/toluate 1,2-dioxygenase reductase component (benC-xylZ, K05784).
Step 8: 1,6-Dihydroxy-5-methylcyclohexa-2,4-dienecarboxylate => 2,3-Dihydroxytoluene. Reaction R05309: 1,6-Dihydroxy-5-methylcyclohexa-2,4-dienecarboxylate + NAD+ <=> 2,3-Dihydroxytoluene + CO2 + NADH + H+ [EC 1.3.1.-]. Catalysed by dihydroxycyclohexadiene carboxylate dehydrogenase (benD-xylL, K05783).

Toluene degradation, anaerobic, toluene => benzoyl-CoA (module M00418):
Step 1: Toluene => Benzylsuccinate. Reaction R05598: Toluene + Fumarate <=> Benzylsuccinate [EC 4.1.99.11]. Catalysed by benzylsuccinate synthase alpha subunit (bssA, K07540).
Step 2: Benzylsuccinate => Benzylsuccinyl-CoA. Reaction R05588: Benzylsuccinate + Succinyl-CoA <=> Benzylsuccinyl-CoA + Succinate [EC 2.8.3.15]. Catalysed by benzylsuccinate CoA-transferase BbsE subunit (bbsE, K07543); benzylsuccinate CoA-transferase BbsF subunit (bbsF, K07544).
Step 3: Benzylsuccinyl-CoA => E-Phenylitaconyl-CoA. Reaction R05584: Benzylsuccinyl-CoA + 2 Electron-transferring flavoprotein <=> E-Phenylitaconyl-CoA + 2 Reduced electron-transferring flavoprotein [EC 1.3.8.3]. Catalysed by (R)-benzylsuccinyl-CoA dehydrogenase (bbsG, K07545).
Step 4: E-Phenylitaconyl-CoA => (2S)-[(R)-Hydroxy(phenyl)methyl]succinyl-CoA. Reaction R05599: E-Phenylitaconyl-CoA + H2O <=> (2S)-[(R)-Hydroxy(phenyl)methyl]succinyl-CoA [EC 4.2.1.180, 4.2.1.-]. Catalysed by (E)-benzylidenesuccinyl-CoA hydratase (bbsH, K07546).
Step 5: (2S)-[(R)-Hydroxy(phenyl)methyl]succinyl-CoA => (S)-2-Benzoylsuccinyl-CoA. Reaction R05575: (2S)-[(R)-Hydroxy(phenyl)methyl]succinyl-CoA + NAD+ <=> (S)-2-Benzoylsuccinyl-CoA + NADH + H+ [EC 1.1.1.429]. Catalysed by (2S)-[(R)-hydroxy(phenyl)methyl]-succinyl-CoA dehydrogenase BbsC subunit (bbsC, K07547); (2S)-[(R)-hydroxy(phenyl)methyl]-succinyl-CoA dehydrogenase BbsD subunit (bbsD, K07548).
Step 6: (S)-2-Benzoylsuccinyl-CoA => Benzoyl-CoA. Reaction R05587: (S)-2-Benzoylsuccinyl-CoA + CoA <=> Benzoyl-CoA + Succinyl-CoA [EC 2.3.1.310, 2.3.1.-]. Catalysed by benzoylsuccinyl-CoA thiolase BbsA subunit (bbsA, K07549); benzoylsuccinyl-CoA thiolase BbsB subunit (bbsB, K07550).

Naphthalene degradation, naphthalene => salicylate (module M00534):
Step 1: Naphthalene => cis-1,2-Dihydronaphthalene-1,2-diol. Reaction R02968: Naphthalene + Oxygen + NADH + H+ <=> cis-1,2-Dihydronaphthalene-1,2-diol + NAD+ [EC 1.14.12.12]. Catalysed by naphthalene 1,2-dioxygenase ferredoxin component (nahAb, nagAb, K14578); naphthalene 1,2-dioxygenase subunit alpha (nahAc, ndoB, K14579); naphthalene 1,2-dioxygenase subunit beta (nahAd, ndoC, K14580); naphthalene 1,2-dioxygenase ferredoxin reductase component (nahAa, nagAa, K14581).
Step 2: cis-1,2-Dihydronaphthalene-1,2-diol => Naphthalene-1,2-diol. Reaction R04115: cis-1,2-Dihydronaphthalene-1,2-diol + NAD+ <=> Naphthalene-1,2-diol + NADH + H+ [EC 1.3.1.29]. Catalysed by cis-1,2-dihydro-1,2-dihydroxynaphthalene/dibenzothiophene dihydrodiol dehydrogenase (nahB, doxE, K14582).
Step 3: Naphthalene-1,2-diol => 2-Hydroxychromene-2-carboxylate. Reaction R04117: Naphthalene-1,2-diol + Oxygen <=> 2-Hydroxychromene-2-carboxylate [EC 1.13.11.56]. Catalysed by 1,2-dihydroxynaphthalene dioxygenase (nahC, K14583).
Step 4: 2-Hydroxychromene-2-carboxylate => trans-o-Hydroxybenzylidenepyruvate. Reaction R05137: trans-o-Hydroxybenzylidenepyruvate <=> 2-Hydroxychromene-2-carboxylate [EC 5.99.1.4]. Catalysed by 2-hydroxychromene-2-carboxylate isomerase (nahD, K14584).
Step 5: trans-o-Hydroxybenzylidenepyruvate => Salicylaldehyde. Reaction R05136: Salicylaldehyde + Pyruvate <=> trans-o-Hydroxybenzylidenepyruvate + H2O [EC 4.1.2.45]. Catalysed by trans-o-hydroxybenzylidenepyruvate hydratase-aldolase (nahE, K14585).
Step 6: Salicylaldehyde => Salicylate. Reaction R02941: Salicylaldehyde + NAD+ + H2O <=> Salicylate + NADH + H+ [EC 1.2.1.65, 1.2.1.-]. Catalysed by salicylaldehyde dehydrogenase (nahF, K00152).

Homoprotocatechuate degradation, homoprotocatechuate => 2-oxohept-3-enedioate (module M00533):
Step 1: 3,4-Dihydroxyphenylacetate => 2-Hydroxy-5-carboxymethylmuconate semialdehyde. Reaction R03303: 3,4-Dihydroxyphenylacetate + Oxygen <=> 2-Hydroxy-5-carboxymethylmuconate semialdehyde [EC 1.13.11.15]. Catalysed by 3,4-dihydroxyphenylacetate 2,3-dioxygenase (hpaD, hpcB, K00455).
Step 2: 2-Hydroxy-5-carboxymethylmuconate semialdehyde => 5-Carboxymethyl-2-hydroxymuconate. Reaction R04418: 2-Hydroxy-5-carboxymethylmuconate semialdehyde + NAD+ + H2O <=> 5-Carboxymethyl-2-hydroxymuconate + NADH + H+ [EC 1.1.1.312, 1.2.1.60]. Catalysed by 5-carboxymethyl-2-hydroxymuconic-semialdehyde dehydrogenase (hpaE, hpcC, K00151); 2-hydroxy-4-carboxymuconate semialdehyde hemiacetal dehydrogenase (ligC, K10219).
Step 3: Reaction R04379: 5-Carboxymethyl-2-hydroxymuconate <=> 5-Carboxy-2-oxohept-3-enedioate [EC 5.3.3.10]. Catalysed by 5-carboxymethyl-2-hydroxymuconate isomerase (hpaF, hpcD, K01826).
Step 4: 5-Carboxy-2-oxohept-3-enedioate => 2-Hydroxyhepta-2,4-dienedioate. Reaction R04380: 5-Carboxy-2-oxohept-3-enedioate <=> 2-Hydroxyhepta-2,4-dienedioate + CO2 [EC 4.1.1.68]. Catalysed by 5-oxopent-3-ene-1,2,5-tricarboxylate decarboxylase / 2-hydroxyhepta-2,4-diene-1,7-dioate isomerase (hpaG, K05921).
Step 5: 2-Hydroxyhepta-2,4-dienedioate => 2-Oxohept-3-enedioate. Reaction R04134: 2-Oxohept-3-enedioate <=> 2-Hydroxyhepta-2,4-dienedioate [EC 5.3.3.-]. Catalysed by 5-oxopent-3-ene-1,2,5-tricarboxylate decarboxylase / 2-hydroxyhepta-2,4-diene-1,7-dioate isomerase (hpaG, K05921).

Cumate degradation, p-cumate => 2-oxopent-4-enoate + 2-methylpropanoate (module M00539):
Step 1: p-Cumate => cis-2,3-Dihydroxy-2,3-dihydro-p-cumate. Reaction R05247: p-Cumate + Oxygen + NADH + H+ <=> cis-2,3-Dihydroxy-2,3-dihydro-p-cumate + NAD+ [EC 1.14.12.25]. Catalysed by p-cumate 2,3-dioxygenase subunit alpha (cmtAb, K10619); p-cumate 2,3-dioxygenase subunit beta (cmtAc, K16303); p-cumate 2,3-dioxygenase ferredoxin component (cmtAd, K16304); p-cumate 2,3-dioxygenase ferredoxin reductase component (cmtAa, K18227).
Step 2: cis-2,3-Dihydroxy-2,3-dihydro-p-cumate => 2,3-Dihydroxy-p-cumate. Reaction R05240: cis-2,3-Dihydroxy-2,3-dihydro-p-cumate + NAD+ <=> 2,3-Dihydroxy-p-cumate + NADH + H+ [EC 1.3.1.58]. Catalysed by 2,3-dihydroxy-2,3-dihydro-p-cumate dehydrogenase (cmtB, K10620).
Step 3: 2,3-Dihydroxy-p-cumate => 2-Hydroxy-3-carboxy-6-oxo-7-methylocta-2,4-dienoate. Reaction R05248: 2,3-Dihydroxy-p-cumate + Oxygen <=> 2-Hydroxy-3-carboxy-6-oxo-7-methylocta-2,4-dienoate [EC 1.13.11.-]. Catalysed by 2,3-dihydroxy-p-cumate/2,3-dihydroxybenzoate 3,4-dioxygenase (cmtC, dhbA, K10621).
Step 4: 2-Hydroxy-3-carboxy-6-oxo-7-methylocta-2,4-dienoate => 2-Hydroxy-6-oxo-7-methylocta-2,4-dienoate. Reaction R05377: 2-Hydroxy-3-carboxy-6-oxo-7-methylocta-2,4-dienoate <=> 2-Hydroxy-6-oxo-7-methylocta-2,4-dienoate + CO2 [EC 4.1.1.-]. Catalysed by HCOMODA/2-hydroxy-3-carboxy-muconic semialdehyde decarboxylase (cmtD, dhbB, K10622).
Step 5: 2-Hydroxy-6-oxo-7-methylocta-2,4-dienoate => 2-Hydroxy-2,4-pentadienoate + 2-Methylpropanoate. Reaction R05364: 2-Hydroxy-6-oxo-7-methylocta-2,4-dienoate + H2O <=> 2-Methylpropanoate + 2-Hydroxy-2,4-pentadienoate [EC 3.7.1.-]. Catalysed by HOMODA hydrolase (cmtE, K10623).

Benzoyl-CoA degradation, benzoyl-CoA => 3-hydroxypimeloyl-CoA (module M00541):
Step 1: Benzoyl-CoA => Cyclohexa-1,5-diene-1-carbonyl-CoA. Reaction R02451: Benzoyl-CoA + Reduced ferredoxin + 2 ATP + 2 H2O <=> Cyclohexa-1,5-diene-1-carbonyl-CoA + Oxidized ferredoxin + 2 Orthophosphate + 2 ADP [EC 1.3.7.8]. Catalysed by benzoyl-CoA reductase subunit C (bcrC, badD, K04112); benzoyl-CoA reductase subunit B (bcrB, badE, K04113); benzoyl-CoA reductase subunit A (bcrA, badF, K04114); benzoyl-CoA reductase subunit D (bcrD, badG, K04115). Alternatively: Reaction R10961: Benzoyl-CoA + Reduced acceptor <=> Cyclohexa-1,5-diene-1-carbonyl-CoA + Acceptor [EC 1.3.-.-]. Catalysed by benzoyl-CoA reductase subunit BamB (bamB, K19515); benzoyl-CoA reductase subunit BamC (bamC, K19516).
Step 2: Cyclohexa-1,5-diene-1-carbonyl-CoA => 6-Hydroxycyclohex-1-ene-1-carbonyl-CoA. Reaction R05597: Cyclohexa-1,5-diene-1-carbonyl-CoA + H2O <=> 6-Hydroxycyclohex-1-ene-1-carbonyl-CoA [EC 4.2.1.100]. Catalysed by cyclohexa-1,5-dienecarbonyl-CoA hydratase (dch, K07537).
Step 3: 6-Hydroxycyclohex-1-ene-1-carbonyl-CoA => 6-Oxocyclohex-1-ene-1-carbonyl-CoA. Reaction R05581: 6-Hydroxycyclohex-1-ene-1-carbonyl-CoA + NAD+ <=> 6-Oxocyclohex-1-ene-1-carbonyl-CoA + NADH + H+ [EC 1.1.1.368]. Catalysed by 6-hydroxycyclohex-1-ene-1-carbonyl-CoA dehydrogenase (had, K07538).
Step 4: 6-Oxocyclohex-1-ene-1-carbonyl-CoA => 3-Hydroxypimeloyl-CoA. Reaction R05594: 6-Oxocyclohex-1-ene-1-carbonyl-CoA + 2 H2O <=> 3-Hydroxypimeloyl-CoA [EC 3.7.1.21]. Catalysed by 6-oxocyclohex-1-ene-carbonyl-CoA hydrolase (oah, K07539).

Benzene/toluene degradation, benzene => catechol / toluene => 3-methylcatechol (module M00547):
Step 1: Benzene => cis-1,2-Dihydrobenzene-1,2-diol. Reaction R03543: Benzene + Oxygen + NADH + H+ <=> cis-1,2-Dihydrobenzene-1,2-diol + NAD+ [EC 1.14.12.3]. Catalysed by benzene/toluene/chlorobenzene dioxygenase subunit alpha (todC1, bedC1, K03268); benzene/toluene/chlorobenzene dioxygenase subunit beta (todC2, bedC2, K16268); benzene/toluene/chlorobenzene dioxygenase ferredoxin component (todB, tcbAc, K18089); benzene/toluene/chlorobenzene dioxygenase ferredoxin reductase component (todA, tcbAd, K18090).
Step 2: cis-1,2-Dihydrobenzene-1,2-diol => Catechol. Reaction R00812: cis-1,2-Dihydrobenzene-1,2-diol + NAD+ <=> Catechol + NADH + H+ [EC 1.3.1.19]. Catalysed by cis-1,2-dihydrobenzene-1,2-diol/chlorobenzene dihydrodiol dehydrogenase (todD, tcbB, K16269).
Step 3: New starting compound: Toluene => Toluene-cis-dihydrodiol. Reaction R03559: Toluene + Oxygen + NADH + H+ <=> Toluene-cis-dihydrodiol + NAD+ [EC 1.14.12.11]. Catalysed by benzene/toluene/chlorobenzene dioxygenase subunit alpha (todC1, bedC1, K03268); benzene/toluene/chlorobenzene dioxygenase subunit beta (todC2, bedC2, K16268); benzene/toluene/chlorobenzene dioxygenase ferredoxin component (todB, tcbAc, K18089); benzene/toluene/chlorobenzene dioxygenase ferredoxin reductase component (todA, tcbAd, K18090).
Step 4: Toluene-cis-dihydrodiol => 2,3-Dihydroxytoluene. Reaction R04088: Toluene-cis-dihydrodiol + NAD+ <=> 2,3-Dihydroxytoluene + NADH + H+ [EC 1.3.1.19]. Catalysed by cis-1,2-dihydrobenzene-1,2-diol/chlorobenzene dihydrodiol dehydrogenase (todD, tcbB, K16269).

Catechol ortho-cleavage, catechol => 3-oxoadipate (module M00568):
Step 1: Catechol => cis,cis-Muconate. Reaction R00817: Catechol + Oxygen <=> cis,cis-Muconate [EC 1.13.11.1]. Catalysed by catechol 1,2-dioxygenase (catA, K03381).
Step 2: Reaction R06989: cis,cis-Muconate <=> (S)-5-Oxo-2,5-dihydrofuran-2-acetate [EC 5.5.1.1]. Catalysed by muconate cycloisomerase (catB, K01856).
Step 3: Reaction R06990: (S)-5-Oxo-2,5-dihydrofuran-2-acetate <=> 2-Oxo-2,3-dihydrofuran-5-acetate [EC 5.3.3.4]. Catalysed by muconolactone D-isomerase (catC, K03464).
